Reaction: alpha-D-glucosamine 6-phosphate (MNXM1104065) + L-glutamate (MNXM741173) = L-glutamine (MNXM37) + Beta-D-Fructose 6-phosphate (MNXM730218)
Not balanced or not checked.
Compounds:
- alpha-D-glucosamine 6-phosphate (MNXM1104065; chebi:75989), C6H13NO8P, charge -1, SMILES [NH3+][C@@H]1[C@@H](O)[C@H](O)[C@@H](COP(=O)([O-])[O-])O[C@@H]1O
- L-glutamate (MNXM741173; chebi:29985), C5H8NO4, charge -1, SMILES [NH3+][C@@H](CCC(=O)[O-])C(=O)[O-]
- L-glutamine (MNXM37; chebi:58359), C5H10N2O3, charge 0, SMILES NC(=O)CC[C@H]([NH3+])C(=O)[O-]
- Beta-D-Fructose 6-phosphate (MNXM730218; biggM:f6p_B)

The same reaction in each source database:
- BiGG: D-Glucosamine 6-phosphate + L-Glutamate = L-Glutamine + Beta-D-Fructose 6-phosphate

Names: L-glutamine:D-fructose-6-phosphate isomerase (deaminating); glutamine--fructose-6-phosphate transaminase (isomerizing)
EC numbers: 2.6.1.16 (glutamine--fructose-6-phosphate transaminase (isomerizing))
Source identifiers: BiGG GF6PTA_1
MetaNetX MNXR144994
